tfr2 (ZFIN:ZDB-GENE-041220-3)
Organism: Danio rerio
Type: Gene Ontology causal activity model

Annotated activities:
- tfr2 acts causally upstream of or within multicellular organismal-level iron ion homeostasis [mutant phenotype: PMID 29897731]